Fe(II)-heme o + A + H2O = Fe(II)-heme i + AH2
Rhea reaction RHEA:63392

Participants:
- Fe(II)-heme o [ferroheme o(2−)]: CHEBI:60530; formula C49H56FeN4O5, charge -2; SMILES C=CC1=C(C)C2=[N+]3C1=Cc1c(C)c(CCC(=O)[O-])c4n1[Fe-2]31n3c(c(C)c([C@@H](O)CC/C=C(\C)CC/C=C(\C)CCC=C(C)C)c3=C2)=CC2=[N+]1C(=C4)C(CCC(=O)[O-])=C2C
- A [hydrogen acceptor]: CHEBI:13193; formula R, charge 0; SMILES *
- H2O [water]: CHEBI:15377; formula H2O, charge 0; SMILES O
- Fe(II)-heme i [Fe(II)-heme i(2−)]: CHEBI:147291; formula C49H56FeN4O6, charge -2; SMILES C=CC1=C(C)C2=Cc3c([C@@H](O)CC/C=C(\C)CC/C=C(\C)CCC=C(C)C)c(C)c4n3[Fe-2]35n6c(c(C)c(CCC(=O)[O-])c6=CC6=[N+]3C(=C4)C(CO)=C6CCC(=O)[O-])=CC1=[N+]25
- AH2 [hydrogen donor]: CHEBI:17499; formula H2R, charge 0; SMILES [H]*[H]
Reaction SMILES (left to right): C=CC1=C(C)C2=[N+]3/C1=C\C1=C(C)C(CCC(=O)[O-])=C4C=C5C(CCC(=O)[O-])=C(C)C6=[N+]5[Fe-2]3(N41)N1/C(=C\6)C(C)=C([C@@H](O)CC/C=C(\C)CC/C=C(\C)CCC=C(C)C)/C1=C/2.*.[H]O[H]>>C=CC1=C(C)/C2=C/C3=C([C@@H](O)CC/C=C(\C)CC/C=C(\C)CCC=C(C)C)C(C)=C4/C=C5/C(CO)=C(CCC(=O)[O-])C6=[N+]5[Fe-2]5(N43)N3C(=C6)C(CCC(=O)[O-])=C(C)/C3=C/C1=[N+]25.[H]*[H]
Status: approved, chemically balanced.
Cross-references: MetaCyc RXN-18428
Comment: RHEA:63392 part of RHEA:63388

Literature: PMID:16321940, PMID:30397130, PMID:12206660, PMID:15236569, PMID:11248251
